# KCNJ10 protein (gene KCNJ10, UniProt A2VDQ4, BMDBP02642)

Organism: Bos taurus
Type: enzyme
General function: Involved in inward rectifier potassium channel activity

## Associated metabolites
Potassium